# CD72
Organism: Homo sapiens
Protein name: B-cell differentiation antigen CD72

Ligands in cell-cell communication lists:
- SEMA4D (Semaphorin-4D): listed by Baccin 2019 (via LIANA), CellChatDB (via LIANA), CellChatDB v2, CellPhoneDB v5, CellTalkDB, Cellinker (via LIANA), ConnectomeDB2025, EMBRACE (via LIANA), ICELLNET (via LIANA), ICELLNET v2, LIANA consensus, LRdb, NicheNet v2, OmniPath ligrecextra, Ramilowski 2015, connectomeDB2020, iTALK; SEMA4 signalling; cell-cell contact; Signaling by Semaphorin; ligand-receptor; Semaphorin; plasma membrane ligand; literature supported; PMID 22325954, 29971044, 11114375, 12882840, 17244710
- FCGR1A (High affinity immunoglobulin gamma Fc receptor I): listed by Cellinker (via LIANA)
- FCGR2A (Low affinity immunoglobulin gamma Fc region receptor II-a): listed by Cellinker (via LIANA)